# PMP22 mutation
KEGG variant 5376v1, Homo sapiens
Type: Loss of function
Gene: PMP22  peripheral myelin protein 22

[Variations]
* mutations; OmimVar: 601097

[Networks]
* IgSF CAM signaling (nt06546)

[Diseases]
* Charcot-Marie-Tooth disease (H00264)
* Roussy-Levy syndrome (H01155)
* Hereditary neuropathy with liability to pressure palsies (H01296)
* Guillain-Barre syndrome (H01436)
* Dejerine-Sottas disease (H02359)

[References]
* Jung NY et al. Peripheral Myelin Protein 22 Gene Mutations in Charcot-Marie-Tooth Disease Type 1E Patients. Genes (Basel) 13:genes13071219 (2022) doi:10.3390/genes13071219
* Nodera H et al. HNPP due to a novel missense mutation of the PMP22 gene. Neurology 60:1863-4 (2003) doi:10.1212/01.WNL.0000066049.13848.F2
* Parman Y et al. Recessive inheritance of a new point mutation of the PMP22 gene in Dejerine-Sottas disease.
* Korn-Lubetzki I et al. Family with inflammatory demyelinating polyneuropathy and the HNPP 17p12 deletion. Am J Med Genet 113:275-8 (2002) doi:10.1002/ajmg.10725
